A biosynthetic gene cluster
Organism: Halorussus salinus (NCBI taxon 1364935)
Biosynthetic class: ribosomal, RiPP
Locus: NZ_ML974127.1, positions 1550022-1563049
Annotation: completeness unknown, quality questionable.

Genes, in cluster order
- EPL00_RS07775 (WP_135851043.1): matrixin family metalloprotease. EC 3.4.24.-
- EPL00_RS07780 (WP_135851042.1): ABC transporter substrate-binding protein. predicted role: transport
- EPL00_RS07785 (WP_135851041.1): methyl-accepting chemotaxis protein. predicted role: other
- EPL00_RS07790 (WP_135851040.1): type 2 lanthipeptide synthetase LanM family protein. predicted role: biosynthetic; domains DUF4135, LANC_like
- EPL00_RS07795 (WP_162224177.1): hypothetical protein
- EPL00_RS07800 (WP_135851039.1): hypothetical protein
- EPL00_RS07805 (WP_162224178.1): hypothetical protein
- EPL00_RS07810 (WP_135851038.1): hypothetical protein
- EPL00_RS07815 (WP_135851037.1): DNA polymerase IV. EC 2.7.7.7

References: doi:10.21203/rs.3.rs-1476892/v1, doi:10.1186/s40168-023-01521-1

This cluster makes Archalan α (MIBiG BGC0002703).

Compounds
- Archalan α: C57H71N13O15S2, 1241.4634 Da; SMILES NCC(N[C@H](C(NCC(N[C@@H](CC1=CC=CC=C1)C2=O)=O)=O)CS[C@@H](C)[C@@H](N2)C(N[C@H](C(N[C@@H](CO)C(N3CCC[C@H]3C(N[C@@H](CC4=CC=CC=C4)C5=O)=O)=O)=O)CSC[C@H](N5)C(N[C@@H](CO)C(N[C@@H](CC6=CNC7=C6C=CC=C7)C(O)=O)=O)=O)=O)=O; bioactivity: Other; structure evidence: MS/MS [doi:10.1186/s40168-023-01521-1]